Data on one enzyme class from the literature (BRENDA) (part 2 of 2)
Reaction: myo-inositol + NAD+ = 2,4,6/3,5-pentahydroxycyclohexanone + NADH + H+

Cloning:
- expression in Escherichia coli; Bacillus subtilis [Fujita 1991]
- expression of His-tagged native and selenomethionine-labeled enzyme in Escherichia coli; Bacillus subtilis [Van Straaten 2008]
- gene GK1898, recombinant expression in Escherichia coli strain BL21(DE3); Geobacillus kaustophilus [Li 2020]
- gene iolG; Bacillus subtilis [van Straaten 2010]
- gene iolG, encoded and transcribed in the iolTABCDG1G2EJK operon, DNA and amino acid sequence determination and analysis, genetic organization, genes encoded in the iolTABCDG1G2EJK operon transcribe a complete MI catabolic pathway, transcriptional regulation pattern, phalogenetic analysis, overview; Lacticaseibacillus casei [Yebra 2007]
- gene iolG, expression analysis; Bacillus subtilis [Morinaga 2010]
- gene iolG2, recombinant expression of N-terminally His6-tagged enzyme in Escherichia coli strain XL1-Blue; Lacticaseibacillus casei [Bertwistle 2014]
- organization of iol genes, three paralogous iol genes GK1897, GK1898, and GK1899 located in tandem within a large gene cluster, determination of the transcription start site, individual expression as His6-tagged proteins in Escherichia coli strain BL21(DE3); Geobacillus kaustophilus [Yoshida 2012]

Purification:
- 90% homogeneity, recombinant enzyme; Bacillus subtilis [Fujita 1991]
- partial; Klebsiella aerogenes, Myxozyma melibiosi [Berman 1966, Vidal-Leiria 1973]
- recombinant His-tagged native and selenomethionine-labeled enzyme from Escherichia coli by nickel affinity chromatography to homogeneity; Bacillus subtilis [Van Straaten 2008]
- recombinant N-terminally His6-tagged enzyme from Escherichia coli strain XL1-Blue by ammonium sulfate fractionation, nickel affinity chromatography and dialysis; Lacticaseibacillus casei [Bertwistle 2014]
- to homogeneity, chromatography steps; Galdieria sulphuraria, Bacillus subtilis [Stein 1997, Ramaley 1979]

Application:
- analysis (determination of urinary myo-inositol by an improved enzymatic cycling method); Flavobacterium sp. [Yamakoshi 2003]

Enzyme: EC 1.1.1.18: inositol 2-dehydrogenase.
Names used:
- IDH is a member of the GFOR/IDH/MocA family; Bacillus subtilis [Van Straaten 2008]
- BsIDH; Bacillus subtilis [van Straaten 2010]
- cg0204 (locus name); Corynebacterium glutamicum [Tenhaef 2018]
- GK1898; Geobacillus kaustophilus [Li 2020]
- IDH; Bacillus subtilis, Geobacillus kaustophilus [Van Straaten 2008, Daniellou 2007, Zheng 2013, Li 2020]
- inositol 2-dehydrogenase/D-chiro-inositol 3-dehydrogenase; Lacticaseibacillus casei [Yebra 2007]
- inositol dehydrogenase; Bacillus subtilis, Lacticaseibacillus casei [Van Straaten 2008, van Straaten 2010, Bertwistle 2014]
- iolG; Bacillus subtilis, Corynebacterium glutamicum [van Straaten 2010, Morinaga 2010, Tenhaef 2018]
- iolG1; Lacticaseibacillus casei [Bertwistle 2014]
- iolG2; Lacticaseibacillus casei [Bertwistle 2014]
- LcIDH1; Lacticaseibacillus casei [Bertwistle 2014]
- LcIDH2; Lacticaseibacillus casei [Bertwistle 2014]
- MI dehydrogenase; Bacillus subtilis [Morinaga 2010]
- myo-inositol 2-dehydrogenase; Corynebacterium glutamicum, Geobacillus kaustophilus [Tenhaef 2018, Li 2020]
- myo-inositol dehydrogenase; Bacillus subtilis [Daniellou 2007, Zheng 2013]

References:
[Berman 1966] Berman, T.; Magasanik, B. The pathway of myo-inositol degradation in Aerobacter aerogenes. Dehydrogenation and dehydration (1966), J. Biol. Chem., 241, 800-806.
[Stein 1997] Stein, R.; Schnarrenberger, C.; Gross, W. myo-Inositol dehydrogenase from the acido- and thermophilic red alga Galdieria sulphuraria (1997), Phytochemistry, 46, 17-20.
[Fujita 1991] Fujita, Y.; Shindo, K.; Miwa, Y.; Yoshida, K. Bacillus subtiltis inositol dehydrogenase-encoding gene (idh): sequence and expression in Escherichia coli (1991), Gene, 108, 121-125.
[Ramaley 1979] Ramaley, R.; Fujita, Y.; Freese, E. Purification and properties of Bacillus subtilis inositol dehydrogenase (1979), J. Biol. Chem., 254, 7684-7690.
[Vidal-Leiria 1973] Vidal-Leiria, M.; Van Uden, N. Inositol dehydrogenase from the yeast Cryptococcus melibiosum (1973), Biochim. Biophys. Acta, 293, 295-303.
[Yamakoshi 2003] Yamakoshi, M.; Takahashi, M.; Kouzuma, T.; Imamura, S.; Tsuboi, I.; Kawazu, S.; Yamagata, F.; Tominaga, M.; Noritake, M. Determination of urinary myo-inositol concentration by an improved enzymatic cycling method using myo-inositol dehydrogenase from Flavobacterium sp (2003), Clin. Chim. Acta, 328, 163-171.
[Van Straaten 2008] Van Straaten, K.E.; Hoffort, A.; Palmer, D.R.; Sanders, D.A. Purification, crystallization and preliminary X-ray analysis of inositol dehydrogenase (IDH) from Bacillus subtilis (2008), Acta Crystallogr. Sect. F, 64, 98-101.
[Yebra 2007] Yebra, M.J.; Zuniga, M.; Beaufils, S.; Perez-Martinez, G.; Deutscher, J.; Monedero, V. Identification of a gene cluster enabling Lactobacillus casei BL23 to utilize myo-inositol (2007), Appl. Environ. Microbiol., 73, 3850-3858.
[Daniellou 2007] Daniellou, R.; Zheng, H.; Langill, D.M.; Sanders, D.A.; Palmer, D.R.; Biochemistry 46, 7469-7477 (2007) Probing the promiscuous active site of myo-inositol dehydrogenase using synthetic substrates, homology modeling, and active site modification
[van Straaten 2010] van Straaten, K.E.; Zheng, H.; Palmer, D.R.; Sanders, D.A. Structural investigation of myo-inositol dehydrogenase from Bacillus subtilis: implications for catalytic mechanism and inositol dehydrogenase subfamily classification (2010), Biochem. J., 432, 237-247.
[Morinaga 2010] Morinaga, T.; Ashida, H.; Yoshida, K. Identification of two scyllo-inositol dehydrogenases in Bacillus subtilis (2010), Microbiology, 156, 1538-1546.
[Yoshida 2012] Yoshida, K.; Sanbongi, A.; Murakami, A.; Suzuki, H.; Takenaka, S.; Takami, H. Three inositol dehydrogenases involved in utilization and interconversion of inositol stereoisomers in a thermophile, Geobacillus kaustophilus HTA426 (2012), Microbiology, 158, 1942-1952.
[Bertwistle 2014] Bertwistle, D.; Vogt, L.; Aamudalapalli, H.B.; Palmer, D.R.; Sanders, D.A. Purification, crystallization and room-temperature X-ray diffraction of inositol dehydrogenase LcIDH2 from Lactobacillus casei BL23 (2014), Acta Crystallogr. Sect. F, 70, 979-983.
[Zheng 2013] Zheng, H.; Bertwistle, D.; Sanders, D.A.; Palmer, D.R. Converting NAD-specific inositol dehydrogenase to an efficient NADP-selective catalyst, with a surprising twist (2013), Biochemistry, 52, 5876-5883.
[Tenhaef 2018] Tenhaef, N.; Bruesseler, C.; Radek, A.; Hilmes, R.; Unrean, P.; Marienhagen, J.; Noack, S. Production of D-xylonic acid using a non-recombinant Corynebacterium glutamicum strain (2018), Biores. Technol., 268, 332-339 .
[Li 2020] Li, Y.; Liu, S.; You, C. Permeabilized Escherichia coli whole cells containing co-expressed two thermophilic enzymes facilitate the synthesis of scyllo-inositol from myo-inositol (2020), Biotechnol. J., 15, e1900191 .